Drug group: Verubulin
KEGG drug group DG01411

Members
* D10029  Verubulin (USAN/INN)
* D10030  Verubulin hydrochloride (USAN)
